# The Twin Arginine Targeting (Tat) Family (TC 2.A.64)

Transporter Classification Database family. Class 2: Electrochemical Potential-driven Transporters; subclass 2.A: Porters (uniporters, symporters, antiporters).

The TatABCE system of E. coli has been both sequenced and functionally characterized (Berks, 1996; Berks et al., 2000a,b). This system forms a large (~600 kDa) complex which interacts with fully folded redox proteins that have an N-terminal S/TRRXFLK 'twin arginine' leader motif (Sargent et al., 2001). It translocates several redox enzymes to the E. coli periplasm including nitrate reductase (NapA) and trimethylamine N-oxide reductase (TorA) which have this leader motif (Bogsch et al., 1998; Santini et al., 1998; Sargent et al., 1998). Hydrogenases, formate dehydrogenases and several non-redox proteins (about two dozen in E. coli), including virulence factors, periplasmic binding proteins, and enzymes involved in envelope biogenesis, have the 'twin R' motif and probably use this pathway. Among these substrate enzyme complexes are several that contain integral membrane proteins (Sargent et al., 2002). These proteins associate with their cofactors in the cell cytoplasm before translocation. TatABCE is also required for the assembly of the E. coli dimethyl sulfoxide reductase (DmsABC) (Weiner et al., 1998; Sambasivarao et al., 2001). The Tat system functions independently of other types of protein secretory systems present in E. coli. However, Tat signal sequences exhibit overlap with Sec signal sequences and can direct proteins to both secretory systems (Tullman-Ercek et al., 2007; Kreutzenbeck et al., 2007). One report suggests that Tat systems can transport small unstructured hydrophilic proteins although hydrophobic patches can abort transport at a late stage (Richter et al., 2007). Fan et al. (2010) have reputed that one signal is sufficient for the stepwise transport of two distinct passenger proteins across the thylakoid membrane. The 2012 view of how the Tat system works is provided in (Palmer and Berks 2012). The pore-forming part of TatA has been resolved by NMR(Walther et al. 2010). TatC helix 5 and the TatB transmembrane helix interact (Kneuper et al. 2012) and cooperate to produce recognition of Tat signal peptides in E. coli (Lausberg et al. 2012). Transmembrane insertion of Tat peptides is driven by TatC and regulated by TatB (Fröbel et al. 2012). In the TatBC receptor complex, the transmembrane helix of each TatB is sandwiched between two TatCs, with one of the inter-subunit interfaces incorporating a functionally important cluster of interacting polar residues. TatA also associates with TatC at the polar cluster site (Alcock et al. 2016). TatC drives assemblyof the TatABC complex whereas TatA is essential for stability (Mangels et al. 2005). ΔpH, in addition to Δpsi, contributes energetically to Tat transport in vivo in E. coli (Zhou et al. 2023). Novel tail-anchored membrane proteins integrated by the bacterial twin-arginine translocase have been characterized (Gallego-Parrilla et al. 2024).

The TatA, TatB, TatC and TatE proteins in E. coli have 1, 1, 6 and 1 putative transmembrane α-helical spanners (TMSs), respectively (sizes of 98, 171, 258 and 67 amino acyl residues, respectively) (Punginelli et al., 2007). TatA, TatB and TatE are homologous, and TatA and TatE, which are more similar to each other than they are to TatB, can partially substitute for each other and form heterooligomers (Eimer et al. 2015). Both TatA and TatB have the N- out and C- in orientation (Koch et al. 2012). They can be mutationally modified so only one of these proteins is required (Barrett et al., 2007). The transmembrane and amphipathic helical regions of TatA, B and E are critical for function, but their C-terminal domains are not (Lee et al., 2002). Chan et al. (2007) have reported that the N-terminus of TatA is located in the cytoplasm rather than the periplasm. The C-terminus might have a dual topology; its orientation in the membrane could be dependent on the membrane potential. Thus, two architectures of TatA may exist in the membrane: one with a single transmembrane helix and the other with two transmembrane helices. The double transmembrane helix topology might be the building block for the translocation channel. However this suggestion was not supported by more recent work (Koch et al. 2012). Multimeric TatA may form an expandable protein-conducting channel (Lange et al., 2007 ). The NMR solution structure of TatA has been published (Hu et al., 2010). Structural and biophysical studies of the amphipathic α-helical region of TatA from E. coli have been conducted (Chan et al., 2011). TatB functions as an oligomeric binding site for folded Tat precursor proteins (Maurer et al. 2010). The polar amino acid in TMS1 (possibly the only TMS in the protein) is not necessary for a functional TatA. Hydrophilicity and helix-stabilizing properties of this polar amino acid were found to be highly correlated with the Tat activity (Hao et al. 2023).

For the Tat system of E. coli, like TatB, but different from TatA, TatE contacts a Tat signal peptide independently of the proton-motive force and restricts the premature processing of a Tat signal peptide. TatE embarks at the transmembrane helix five of TatC where it becomes so closely spaced to TatB that both proteins can be covalently linked by a zero-space cross-linker. This suggests that in addition to TatB and TatC, TatE is a functionally distinct component of the Tat substrate receptor complex (Eimer et al. 2018). The intrinsic ability of TatA in Bacillus subtilis to flip out of the membrane core may play a role in its membrane-destabilizing effect during Tat-dependent translocation (Stockwald et al. 2022).

TatC is required for interaction of TatA with TatB (Bolhuis et al., 2001) and has 6 established TMSs with both the N- and C-termini in the cytoplasm (Drew et al., 2002). Interaction and assembly of the substrate protein with the Tat complex appears to occur in several steps (Alami et al., 2003). First, the twin arginine precursor associates with TatC. Second, TatB associates with TatC. Third, TatA association occurs only in the presence of a transmembrane pH gradient. The TatA/B protein-translocating complex channel, of variable size, accommodates and transports the substrate protein complex (Dabney-Smith, 2006; Gerard and Cline, 2006; Gohlke et al., 2005; Hicks et al., 2005). TatB may mediate transfer of the folded substrate from TatC to the Tat pore (Alami et al., 2003). TatC may be peripheral to the TatA/B/C channel which accomodates proteins via the hydrophilic lining of amphipathic α-helices (Greene et al., 2007). TatB and TatC both recognize the twin arginine signal sequence (Strauch and Georgiou, 2007), and TatB thus forms an oligomeric binding site that transiently accomodates folded Tat precursors (Maurer et al., 2010). A TatC dimer is probably at the core of the Tat complex (Maldonado et al., 2011). Novel tail-anchored membrane proteins are integrated by the bacterial twin-arginine translocase (Gallego-Parrilla et al. 2024).

Gram-negative bacteria with fully sequenced genomes exhibit only a single TatC homologue, but many Gram-positive bacteria and archaea encode two (Yen et al., 2002). Gram-positive bacteria such as Bacillus subtilis have two independently functioning systems (TatAyCy and TatAdCd in B. subtilis). Expression of the bifunctional B. subtilis TatAd protein in E. coli revealed distinct TatA/B-family and TatB-specific domains (Barnett et al., 2011). Plants have both mitochondrial and chloroplast homologues; for example, Arabidopsis thaliana has one chloroplast TatC homologue and two TatA homologues as well as two putative mitochondrial TatC homologues. These proteins are not found in yeast and animals. A few bacteria (i.e., Rickettsia prowazekii) have only one TatA homologue, but most have two, and several have three (α-proteobacteria and Bacillus subtilis). There are usually two sequence dissimilar paralogues (e.g., TatA and TatB in E. coli) and sometimes one sequence similar paralogue (e.g., TatE) (Yen et al., 2002).

The energetics of the chloroplast Tat system (Alder and Theg, 2003; Berks et al., 2005; Theg et al., 2005) suggest a protein:H+ antiport mechanism with about 100,000 H+ released per transported protein (equivalent to about 104 ATP). The Tat pathway may use about 3% of the total chloroplast energy yield. In chloroplasts, cptatC and Hcf106 form a signal peptide precursor-bound receptor complex which assembles the oligomeric Tha4 translocation pore (Dabney-Smith et al., 2006; Gérard and Cline, 2006). A 'trap door' mechanism was proposed in which oligomers of Tha4 amphipathic helices fold into the membrane to allow form-fitting passage of the substrate precursor protein (Dabney-Smith et al., 2006). After translocation, the complex dissociates (Gérard and Cline, 2006). Tha4 oligomers may dock with a precursor-receptor complex and undergo a conformational switch that results in activation for protein transport. This possibly involves accretion of additional Tha4 subunits into a larger transport-active homo-oligomer (Dabney-Smith and Cline, 2009). Multiple precursor proteins bound to a single receptor complex can be transported together (Ma and Cline, 2010). Functional assembly of thylakoid Tat protein transport pathway components, Hcf106, cpTatC and Tha4, have been achieved in vitro (Fincher et al. 2003).

Three components are required for Tat transport, cpTatC, Hcf106, and Tha4, in thylakoids (the orthologous TatC, TatB, and TatA, respectively, in bacteria). The thylakoid Tat system has been experimentally staged into several steps. (1) The precursor protein binds to a cpTatC-Hcf106 receptor complex, (2) a Tha4 oligomer assembles with the precursor-receptor complex to form the putative translocase, (3) and the precursor is transported into the lumen. After transport, Tha4 dissociates from the receptor complex, resetting the system for another round of transport (Gérard and Cline, 2007). Tha4 has been shown to undergo conformational changes that accompany protein transport (Aldridge et al. 2012). The optimally 15-residue length of the TatA and TatB TMSs can be seen as a compromise between the need for some hydrophobic mismatch to allow the membrane to reversibly reach the threshold thinness required for toroidal pore formation, and the permanently destabilizing effect of placing even shorter helices into these energy-transducing membranes (Hao et al. 2022).

A genomic survey indicates that the TAT pathway is utilized to varying extents depending on the bacterium, from 0 to 20% of the total secreted proteins (Dilks et al., 2003). While many prokaryotes use it primarily for the secretion of redox protein complexes, some Gram-positive and Gram-negative bacteria as well as archaea, use it to export non-redox proteins. The composition of the TAT protein complex does not correlate with numbers of substrates but does with organismal phylogeny (Dilks et al., 2003). One report suggests that the TAT pathway can export outer membrane proteins without a cleavable signal sequence (Ferrandez and Condemine, 2008). Streptomyces species have TatA, B and C (Yen et al., 2002) and translocate large numbers of lipoproteins out via the Tat pathway. Lipoprotein biogenesis is essential in S. coelicolor (Thompson et al., 2010). Tight accommodation of the folded mature region of a substrate protein by TatB contributes to the productive binding of Tat substrates to TatBC (Ulfig and Freudl 2018).

TatC has been shown to serve as a specificity determinant for protein secretion via the Tat system (Jongbloed et al., 2000). However, other proteins may play a role in recognition of the 'twin arginine' motif (Oresnik et al., 2001). For example, DmsD is a Tat leader binding protein that interacts with TatB and TatC (Papish et al., 2003). The energy-coupling mechanism for transport involves the pmf in both chloroplasts and E. coli (Dalbey and Robinson, 1999; Settles et al., 1997; 1998). The E. coli TatA may be capable of flipping orientation in the membrane so that its C-terminus is either in the cytoplasm or in the periplasm (Gouffi et al., 2004), but the physiological significance of this observation is not known.

The heteromultimeric TatAd/TatCd of B. subtilis has been studied with respect to the functions of its two subunits (Schreiber et al., 2006). TatAd localizes to the cytosol or membrane. Soluble TatA can bind to the twin arg signal peptide of pre-PhoD prior to membrane integration. It recruits the substrate protein to the membrane by interaction with TatC. TatC (1) facilitates the membrane association of TatA and (2) stabilizes it (Schreiber et al., 2006). B. subtilis has two Tat complexes, each with two Tat subunits, TatA and TatC. TatAdCd and TatAyCy transport different substrate proteins (Barnett et al., 2009). PhoD is secreted by the TatAdCd complex whereas YwbN is secreted by the TatAyCy complex (Eijlander et al., 2009).

The Tat systems in most Gram-positive bacteria consists of TatA and TatC. TatA is a bifunctional subunit, which can form a protein-conducting channel by self-oligomerization and can also participate in substrate recognition. Hu et al. (2010) reported the solution structure of the TatA(d) protein from Bacillus subtilis by NMR spectroscopy, the first structure of the Tat system at atomic resolution. TatA(d) shows an L-shaped structure formed by a transmembrane helix and an amphipathic helix, while the C-terminal tail is largely unstructured. These results support the postulated topology of TatA(d) in which the transmembrane helix is inserted into the lipid bilayer while the amphipathic helix lies at the membrane-water interface. Moreover, the structure of TatA(d) revealed the structural importance of several conserved residues at the hinge region, thus shedding new light on further elucidation of the protein transport mechanism. The Tat system in Streptomyces species functions in the assembly of the cytochrome bc1 complex (Hopkins et al. 2013).

In E. coli, substrate proteins initially bind to the integral membrane TatBC complex which then recruits the protein TatA to effect translocation. Substrates bind on the periphery of the TatBC complex, causing a reduction in the diameter of TatBC. Although the TatBC complex contains multiple copies of the signal peptide-binding TatC protomer, purified TatBC-SufI complexes contain only 1 or 2 SufI molecules according to Tarry et al., 2009. The Tat system of E. coli has been reviewed (Palmer and Berks 2012; Fröbel et al. 2012). TatBC complexes, localized to the cell poles, function with the chaparone protein, DmsD (Kostecki et al. 2010). TatA assembly and oligomerization occurs in response to substrate availability and can be reversed only by substrate transport. In contrast to TatA, the oligomeric states of TatB and TatC are not affected by substrate or the PMF, although TatB oligomerization requires TatC (Alcock et al. 2013). TatA and TatB generate a hydrophobic mismatch important for the function and assembly of the Tat translocon in E. coli. Interacting short TMSs of larger TatA assemblies thin the membrane, and together with the laterally-aligned tilted amphipathic α-helicies, generated a deep V-shaped membrane groove, important for function (Mehner-Breitfeld et al. 2022).

A TatBC subcomplex and a homomeric TatA subcomplex comprise the TatABC complex (Fröbel et al., 2012). TatB and TatC coordinately recognize twin-arginine signal peptides and accommodate them in membrane-embedded binding pockets. Binding of the signal sequence to the Tat translocase requires the proton-motive force (PMF). When targeted in this manner, folded twin-arginine precursors induce homo-oligomerization of TatB and TatA. Ultimately, this leads to the formation of a transmembrane protein conduit that possibly consists of a pore-like TatA structure. The translocation step again is dependent on the PMF. The E. coli TatA and TatB proteins have a stable N-out C-in topology in intact cells (Koch et al., 2012). It has been proposed that the TatA transmembrane pore could self-assemble via intra- and intermolecular salt bridges (Walther et al. 2013).

Membrane protein assembly is a fundamental process in all cells. The membrane-bound Rieske iron-sulfur protein is an essential component of the cytochrome bc(1) and cytochrome b(6)f complexes, and it is exported across the energy-coupling membranes of bacteria and plants in a folded conformation in the (Tat) pathway. Although the Rieske protein in most organisms is a monotopic membrane protein, in actinobacteria, it is a polytopic protein with three TMSs. The Rieske protein of Streptomyces coelicolor requires both the Sec and the Tat pathways for assembly: the initial two TMSs integrated into the membrane in a Sec-dependent manner, whereas integration of the third TMS, and thus the correct orientation of the iron-sulfur domain, require the activity of the Tat translocase (Keller et al., 2012).

Electron microscopy displayed TatA complexes in direct contact with the membrane-stabilizing PspA protein. PspB and PspC were important for the TatA-PspA contact, but the activator protein PspF was not involved in the PspA-TatA interaction, demonstrating that basal levels of PspA already interact with TatA (Mehner et al. 2012). Elevated TatA levels caused membrane stress that induced a strictly PspBC- and PspF-dependent up-regulation of PspA. TatA complexes were found to destabilize membranes under these conditions. At native TatA levels, PspA deficiency clearly affected anaerobic TMAO respiratory growth, suggesting that energetic costs for transport of large Tat substrates such as TMAO reductase can become growth limiting in the absence of PspA (Mehner et al. 2012). The physiological role of PspA recruitment to TatA may therefore be the control of membrane stress at active translocons.

Each subunit of TatA consists of a transmembrane segment, an amphiphilic helix (APH), and a C-terminal densely charged region (DCR). The sequence of charges in the DCR is complementary to the charge pattern on the APH, suggesting that the protein can be 'zipped up' by a ladder of seven salt bridges (Walther et al. 2013). The length of the resulting hairpin matches the lipid bilayer thickness; hence a transmembrane pore could self-assemble via intra- and intermolecular salt bridges. The monomer-oligomer equilibrium of specific charge mutants was monitored (Walther et al. 2013). Similar 'charge zippers' were proposed for other membrane-associated proteins, e.g., the biofilm-inducing peptide TisB, the human antimicrobial peptide dermcidin, and the pestiviral E(RNS) protein.

Tat-mediated protein translocation initiates by signal peptide recognition and substrate binding to the TatBC complex. Upon formation of the TatBC-substrate protein complex, TatA subunits are recruited and form the protein translocation pore. TatB forms a tight complex with TatC at 1:1 molar ratio with multiple copies of both proteins. Cross-linking experiments demonstrate that TatB functions in tetrameric units and interacts with both TatC and substrate proteins. The solution structure of TatB in DPC micelles has been determined by Nuclear Magnetic Resonance (NMR) spectroscopy (Zhang et al. 2014). The structure shows an extended 'L-shape' conformation comprising four helices: a transmembrane helix (TMH) alpha1, an amphipathic helix (APH) alpha2, and two solvent exposed helices alpha3 and alpha4. The packing of TMH and APH is relatively rigid, whereas helices alpha3 and alpha4 display notably higher mobility. The observed floppiness of helices alpha3 and alpha4 allows TatB to sample a large conformational space, thus providing high structural plasticity to interact with substrate proteins of different sizes and shapes (Zhang et al. 2014).

Redox Enzyme Maturation Proteins (REMPs) are system specific chaperones, which play roles in the maturation of Tat-dependent respiratory enzymes. Kuzniatsova et al. 2016 applied the in vivo bacterial two-hybrid technique to investigate interaction of REMPs with the TatBC proteins, finding that all but the formate dehydrogenase REMP dock to TatB or TatC. They focused on the NarJ subfamily; DmsD, the REMP for dimethyl sulfoxide reductase in E. coli, had previously been shown to interact with TatB and TatC. These REMPs interact with TatC cytoplasmic loops 1, 2 and 4 with the exception of NarJ that only interacts with loops 1 and 4. An in vitro isothermal titration calorimetry study was applied to confirm the evidence of interactions between TatC fragments and DmsD chaperone. Using a peptide overlapping array, it was shown that the different NarJ subfamily REMPs interact with different regions of the TatB cytoplasmic domains. Thus, REMP chaperones play a role in targeting respiratory enzymes to the Tat system (Kuzniatsova et al. 2016).

In E. coli, TatBC comprise the substrate receptor complex, and active Tat translocases are formed by the substrate-induced association of TatA oligomers with this receptor. Proteins are targeted to TatBC by their twin arginine signal peptides. Huang et al. 2017 isolated substitutions, locating to the transmembrane helix of TatB, that restored transport activity to Tat signal peptides with inactivating twin arginine substitutions. A subset of these variants also suppressed inactivating substitutions in the signal peptide binding site on TatC. The suppressors did not function by restoring detectable signal peptide binding to the TatBC complex. Instead, site-specific cross-linking experiments indicated that the suppressor substitutions induced conformational changes in the complex and movement of the TatB subunit. The TatB F13Y substitution was associated with the strongest suppressing activity, even allowing transport of a Tat substrate lacking a signal peptide. In vivo analysis using a TatA-YFP fusion showed that the TatB F13Y substitution resulted in signal peptide-independent assembly of the Tat translocase. Huang et al. 2017 concluded that Tat signal peptides play roles in substrate targeting and in triggering assembly of the active translocase. TatA organization in the inner membrane changes in response to changes in Tat A, B, and C subunit stoichiometries (Smith et al. 2017).

A subset of membrane proteins have globular, cofactor-containing extracytoplasmic domains requiring the dual action of the co-translational Sec and post-translational Tat pathways for integration. Tooke et al. 2017 identified new families of membrane proteins that are dual Sec-Tat-targeted. A predicted heme-molybdenum cofactor-containing protein, and a complex polyferredoxin protein each requires the concerted action of these two translocases for assembly. The mechanism of handover from he Sec to the Tat pathway requires relatively low hydrophobicity of the Tat-dependent transmembrane domain. This, coupled with the presence of C-terminal positive charges, results in abortive insertion of this transmembrane domain by the Sec pathway and its subsequent release at the cytoplasmic side of the membrane. These results point to a simple unifying mechanism governing the assembly of dual targeted membrane proteins (Tooke et al. 2017).

The Tat pathway transports almost the entire secretome in haloarchaea. The TatC receptor component of this pathway shows greater variation in membrane topology in haloarchaea than in other organisms. The presence of a unique fourteen-transmembrane TatC homolog (TatCt) in haloarchaea indicates a strong correlation between the additional homologs and the large number of substrates transported via the haloarchaeal Tat pathway. Various combinations of TatC homologs with different topologies-TatCo, TatCt, TatCn, and TatCx have been observed in haloarchaea. In this report, on the basis of these combinations Ghosh et al. 2019 have segregated all haloarchaeal Tat substrates into two groups. The first group consists of substrates that are transported by TatCt alone, whereas the second group consists of substrates that are transported by the other TatC homologs (TatCo, TatCn, and TatCx). The various haloarchaea TatA components also shows the possible segregation towards the substrates.

The generalized transport reaction is:

Folded protein or protein domain (cytoplasm) + energy → Folded protein or protein domain (out) (periplasm of Gram-negative bacteria)